A KEGG ortholog group

Pathways
* Homologous recombination (map03440)

Functional classification
* KEGG Orthology (KO) > Brite Hierarchies > Protein families: genetic information processing > DNA repair and recombination proteins
* DNA repair and recombination proteins > Prokaryotic type > DSBR (double strand breaks repair) > HR (homologous recombination) > RecBC pathway proteins

The ortholog described above: primosomal replication protein N
KEGG ortholog K02686
Symbol: priB

Genes in model organisms
* Escherichia coli K-12 MG1655: priB

Cross-references
* COG: COG2965

References
* Allen GC Jr and Kornberg A. The priB gene encoding the primosomal replication n protein of Escherichia coli. J Biol Chem 266:11610-3 (1991) PMID:1646811
